A lipid-related gene of Rattus norvegicus (LIPID MAPS Proteome Database).

GO function: double-stranded RNA binding (IEA)
GO process: B cell receptor signaling pathway (IEA); dsRNA transport (IEA); growth (IEA); interleukin-17 production (IEA); membrane raft assembly (IEA); protein transport into membrane raft (IEA); response to exogenous dsRNA (IEA); T cell antigen processing and presentation (IEA); T cell receptor signaling pathway (IEA); toll-like receptor 3 signaling pathway (IEA)
GO component: endosome (IEA); extracellular vesicular exosome (IEA); membrane raft (IEA); plasma membrane (IEA); protein complex (IEA)
Domains: Raftlin family

The entry described above is Rftn1, raftlin lipid raft linker 1 (Rattus norvegicus).